alfacalcidol
Xenopus laevis, Comparative Toxicogenomics Database, MeSH C008088

Alfacalcidol results in increased activity of protein:
- VDR (PMID 17997857)
